Monoterpenes
organism not stated, Comparative Toxicogenomics Database, MeSH D039821

Monoterpenes results in increased expression of:
- IGF2R, TGFB1 (PMID 10082788)

Effects on cell and tissue processes:
- Monoterpenes results in increased mammary gland epithelial cell differentiation, in Mammary Glands, Animal (PMID 10082788)
- Monoterpenes results in increased positive regulation of apoptotic process (PMID 10082788)
- Monoterpenes results in decreased protein prenylation (PMID 10082788)
